MIR1262 (Homo sapiens): relations recorded in Comparative Toxicogenomics Database

MIR1262 is affected by sodium arsenite [PMID 28972549, 34032870].